One subsystem of iAM_Pk459, a genome-scale metabolic model of Plasmodium knowlesi strain H: 10 reactions and 8 genes.
The model file names no subsystems; reactions are grouped by the subsystem or pathway that their identifiers have in BiGG, VMH, KEGG or MetaCyc, so a group may be only a fragment of its pathway.

reaction | equation | compartment | EC | gene rule | PMID
Deoxyribose-phosphate aldolase | 2-Deoxy-D-ribose 5-phosphate ⇌ Acetaldehyde + Glyceraldehyde 3-phosphate | cytosol | 4.1.2.4 | PKNH_0605900 | -
Hexokinase (D-mannose:ATP) | ATP + D-Mannose → ADP + H+ + D-Mannose 6-phosphate | cytosol | 2.7.1.1, 2.7.1.7 | PKNH_1126200 | -
Mannose-6-phosphate isomerase | D-Mannose 6-phosphate ⇌ D-Fructose 6-phosphate | cytosol | 5.3.1.8 | PKNH_0117100 | -
D-fructose 6-phosphate phosphatase | D-Fructose 6-phosphate + H2O → D-Fructose + Phosphate | cytosol | - | PKNH_1424000 or PKNH_0505100 | -
Hexokinase (D-fructose:ATP) | ATP + D-Fructose → ADP + D-Fructose 6-phosphate + H+ | cytosol | 2.7.1.1, 2.7.1.4 | PKNH_1126200 | -
Phosphomannomutase | D-Mannose 1-phosphate ⇌ D-Mannose 6-phosphate | cytosol | 5.4.2.8 | PKNH_0601600 | -
Phosphopentomutase | Alpha-D-Ribose 1-phosphate ⇌ Alpha-D-Ribose 5-phosphate | cytosol | 5.4.2.7, 5.4.2.2 | PKNH_0812300 | -
Glycerol kinase | ATP + Glycerol → ADP + Glycerol 3-phosphate + H+ | cytosol | 2.7.1.30 | PKNH_1249400 | -
Gluconokinase | ATP + D-Gluconate → 6-Phospho-D-gluconate + ADP + H+ | cytosol | 2.7.1.12 | PKNH_1249400 | -
Phosphoglucomutase | D-Glucose 1-phosphate ⇌ D-Glucose 6-phosphate | cytosol | 5.4.2.2, 5.4.2.8, 5.4.2.5 | PKNH_0812300 | -

Genes: PKNH_0605900, PKNH_1424000, PKNH_0505100, PKNH_1126200, PKNH_0812300, PKNH_1249400, PKNH_0117100, PKNH_0601600

Subsystem: Alternate Carbon Metabolism